# BPM3 (BTB/POZ/MATH-domains containing protein)

Organism: Arabidopsis thaliana
Source: UbiBrowser, known E3 ligase substrates

E3 family: Other

Substrates (4):
- ABI1 (Protein phosphatase 2C family protein): The MATH-BTB BPM3 and BPM5 subunits of Cullin3-RING E3 ubiquitin ligases target PP2CA and other clade A PP2Cs for degradation.; PMID 31308219
- ABI2 (Protein phosphatase 2C family protein): The MATH-BTB BPM3 and BPM5 subunits of Cullin3-RING E3 ubiquitin ligases target PP2CA and other clade A PP2Cs for degradation.; PMID 31308219
- HAB1 (HYPERSENSITIVE TO ABA1): PMID 31308219
- PP2CA (protein phosphatase 2CA): PMID 31308219
